In silico Gene Set and Pathway Enrichment Analyses Highlight Involvement of Ion Transport in Cholinergic Pathways in Autism: Rationale for Nutritional Intervention
In silico Gene Set and Pathway Enrichment Analyses Highlight Involvement of Ion Transport in Cholinergic Pathways in Autism: Rationale for Nutritional Intervention. Audrey Olson, et al. Front Neurosci. 2021;15:648410. PMC8093449, F5

GABBR1 may influence acetylcholinesterase regulation. GABBR1 is an autism-associated gene that codes for a membrane-bound protein (GABAB1) (). The binding of the neurotransmitter GABA to GABAB1 has several implications for cholinergic signaling, sensory signal transduction, and ion transport, across multiple cascades. As depicted here, a typical GABA/GABBR1 binding cascade inhibits adenylyl cyclases (ADCY), thereby preventing positive upregulation of acetylcholinesterase (ACHE). This figure was extracted from Pathway Studio’s curated pathways and was edited according to the needs of this study.

Text mining of the figure suggests these Homo sapiens genes: KCNA1, KCNJ3, KCNJ5, KCNJ6, KCNJ14, TRPV2, TRPV1, GABBR1, GNAI1, SRC, BRAF, MAPK3, ACHE, GABBR2, CACNA1B, CREB1, SLC32A1, SNAP25, GAD1, SLC18A2, CAMK4
